Regulon: TPP regulon
Species: Shewanella sp W3-18-1
Database: RegPrecise 3
Biological process: Thiamine biosynthesis
Effector: Thiamine pyrophosphate
Regulator family: RF00059
Regulog: TPP - Shewanellaceae
Regulator type: RNA regulatory element
Size: 10 genes in 2 operons
Method: comparative genomics reconstruction; positions are relative to the first gene's start codon

Regulated operons:
- omp_thi-ykoF-pnuT-thiK. Element: AAGCGCCGCCAAGGG... at -183 (score 67.6). Genes: omp_thi (Sputw3181_2365): predicted thiamin-specific outer membrane transporter, TonB-dependent; ykoF (Sputw3181_2364): Thiamin/hydroxymethyl pyrimidine-binding YkoF, putative; pnuT (Sputw3181_2363): Predicted thiamin transporter PnuT; thiK (Sputw3181_2362): predicted thiamine kinase, aminoglycoside phosphotransferase family.
- thiC-thiDE-thiF-thiS-thiG-thiH. Element: ACTCATCTTGTCGGA... at -300 (score 75.1). Genes: thiC (Sputw3181_2086): Phosphomethylpyrimidine synthase; thiDE (Sputw3181_2085): Phosphomethylpyrimidine kinase (EC 2.7.4.7) / Thiamin-phosphate pyrophosphorylase (EC 2.5.1.3); thiF (Sputw3181_2084): Sulfur carrier protein adenylyltransferase ThiF; thiS (Sputw3181_2083): Sulfur carrier protein ThiS; thiG (Sputw3181_2082): Thiazole synthase; thiH (Sputw3181_2081): 2-iminoacetate synthase (EC 1.3.99.n2).
